Organism: Xanthomonas campestris pv. campestris (strain ATCC 33913 / DSM 3586 / NCPPB 528 / LMG 568 / P 25)

Sub-pathway: D-ribose 5-phosphate from D-ribulose 5-phosphate (non-oxidative stage)
Step 1 of 1: Ribose-5-phosphate isomerase A, gene rpiA (XCC3265), UniProt Q8P5S1, EC 5.3.1.6
  aldehydo-D-ribose 5-phosphate = D-ribulose 5-phosphate [RHEA:14657]
  Evidence for the pathway: by sequence model

Sub-pathway: D-glyceraldehyde 3-phosphate and beta-D-fructose 6-phosphate from D-ribose 5-phosphate and D-xylulose 5-phosphate (non-oxidative stage)
Step 2 of 3: Transaldolase, gene tal (XCC0830), UniProt Q8PCA4, EC 2.2.1.2
  D-sedoheptulose 7-phosphate + D-glyceraldehyde 3-phosphate = D-erythrose 4-phosphate + beta-D-fructose 6-phosphate [RHEA:17053]
  Location: Cytoplasm
  Evidence for the pathway: by sequence model

Pathway: pentose phosphate pathway (carbohydrate degradation) in Xanthomonas campestris pv. campestris (strain ATCC 33913 / DSM 3586 / NCPPB 528 / LMG 568 / P 25).
